PPP6R2 (protein phosphatase 6, regulatory subunit 2)
Signalling relations curated in SPIKE. Organism: Homo sapiens.

- Interacts with: ANKRD28 (IP) [PMID 18186651]; ATXN1 (IP) [PMID 16713569]; NFKBIE (Y2H) [PMID 14743216, 17145710]